Pathway: Flavonoid metabolism
Organism: Mentha piperita (Peppermint) (Mentha aquatica x Mentha spicata)

Class: Flavonoid metabolism

Member: Flavonoid-6-hydroxylase, gene F6H, UniProt M1KVN4, EC 1.14.14.-
  genkwanin + reduced [NADPH--hemoprotein reductase] + O2 => scutellarein 7-methyl ether + oxidized [NADPH--hemoprotein reductase] + H2O [RHEA:73427] PMID:23184958
  (2S)-sakuranetin + reduced [NADPH--hemoprotein reductase] + O2 => (2S)-7-methylcarthamidin + oxidized [NADPH--hemoprotein reductase] + H2O + H(+) [RHEA:73431] PMID:23184958
  apigenin 4',7-dimethyl ether + reduced [NADPH--hemoprotein reductase] + O2 => ladanein + oxidized [NADPH--hemoprotein reductase] + H2O + H(+) [RHEA:73435] PMID:23184958
  (2S)-naringenin 4',7-dimethyl ether + reduced [NADPH--hemoprotein reductase] + O2 => (2S)-carthamidin-4',7-dimethyl ether + oxidized [NADPH--hemoprotein reductase] + H2O + H(+) [RHEA:73439] PMID:23184958
  Cofactors: heme
  Location: Membrane; Single-pass membrane protein
  Function: 6-OH hydroxylase involved in the biosynthesis of polymethoxylated flavonoids natural products such as pebrellin, aroma compounds which contribute to the flavor of peppermint, and exhibit pharmacological activities such as anti-allergic, anti-oxidant, antibacterial, anti-proliferative, and anti-inflammatory effects (PubMed:23184958). Catalyzes the 6-hydroxylation of 7-O-methylated precursors such as the conversion of genkwanin (GENK) to scutellarein-7-methyl ether (SCU7Me) (PubMed:23184958). Can also use apigenin-7,4'-dimethyl ether (AdM), naringenin-7-methyl ether (SAK) and naringenin-7,4'-dimethyl ether (NdM) as substrates (PubMed:23184958).
  Evidence for the pathway: curator inference (PMID:30468448)
Member: Flavonoid 7-O-methyltransferase 1A, gene OMT1A, UniProt Q6VMW2, EC 2.1.1.-, 2.1.1.232
  apigenin + S-adenosyl-L-methionine => genkwanin + S-adenosyl-L-homocysteine + H(+) [RHEA:73071] PMID:14697269
  luteolin + S-adenosyl-L-methionine => luteolin 7-methyl ether + S-adenosyl-L-homocysteine + H(+) [RHEA:73075] PMID:14697269
  quercetin + S-adenosyl-L-methionine => rhamnetin + S-adenosyl-L-homocysteine + H(+) [RHEA:73115] PMID:14697269
  (2S)-naringenin + S-adenosyl-L-methionine => (2S)-sakuranetin + S-adenosyl-L-homocysteine + H(+) [RHEA:31539] PMID:14697269
  kaempferol + S-adenosyl-L-methionine => kaempferol 7-methyl ether + S-adenosyl-L-homocysteine + H(+) [RHEA:73119] PMID:14697269
  isorhamnetin + S-adenosyl-L-methionine => rhamnacene + S-adenosyl-L-homocysteine + H(+) [RHEA:73123] PMID:14697269
  4',7,8-trihydroxyflavone + S-adenosyl-L-methionine => 4',8-dihydroxy-7-methoxyflavone + S-adenosyl-L-homocysteine [RHEA:73127] PMID:14697269
  scutellarein + S-adenosyl-L-methionine => scutellarein 7-methyl ether + S-adenosyl-L-homocysteine [RHEA:73079] PMID:14697269
  Function: Flavonoid 7-O-methyltransferase involved in the biosynthesis of polymethoxylated flavonoids natural products such as pebrellin, aroma compounds which contribute to the flavor of peppermint, and exhibit pharmacological activities such as anti-allergic, anti-oxidant, antibacterial, anti-proliferative, and anti-inflammatory effects (PubMed:14697269). Catalyzes S-adenosylmethionine-dependent regioselective 7-O-methylation of flavonoids; active on various hydroxylated flavonoid substrates, including luteolin (LUT), quercetin, kaempferol, isorhamnetin, apigenin (API), scutellarein (6-hydroxy-apigenin, 6-OH-API, SCU), 7,8,4'-trihydroxy-flavone and naringenin (NAR), and, with a lower efficiency, 7,8,3',4'-tetrahydroxy-flavone, taxifolin, hesperetin and genistein (PubMed:14697269).
  Evidence for the pathway: curator inference (PMID:30468448)
Member: Flavonoid 7-O-methyltransferase 1B, gene OMT1B, UniProt Q6VMW1, EC 2.1.1.-, 2.1.1.232
  scutellarein + S-adenosyl-L-methionine => scutellarein 7-methyl ether + S-adenosyl-L-homocysteine [RHEA:73079] PMID:14697269
  4',7,8-trihydroxyflavone + S-adenosyl-L-methionine => 4',8-dihydroxy-7-methoxyflavone + S-adenosyl-L-homocysteine [RHEA:73127] PMID:14697269
  isorhamnetin + S-adenosyl-L-methionine => rhamnacene + S-adenosyl-L-homocysteine + H(+) [RHEA:73123] PMID:14697269
  kaempferol + S-adenosyl-L-methionine => kaempferol 7-methyl ether + S-adenosyl-L-homocysteine + H(+) [RHEA:73119] PMID:14697269
  (2S)-naringenin + S-adenosyl-L-methionine => (2S)-sakuranetin + S-adenosyl-L-homocysteine + H(+) [RHEA:31539] PMID:14697269
  quercetin + S-adenosyl-L-methionine => rhamnetin + S-adenosyl-L-homocysteine + H(+) [RHEA:73115] PMID:14697269
  apigenin + S-adenosyl-L-methionine => genkwanin + S-adenosyl-L-homocysteine + H(+) [RHEA:73071] PMID:14697269
  luteolin + S-adenosyl-L-methionine => luteolin 7-methyl ether + S-adenosyl-L-homocysteine + H(+) [RHEA:73075] PMID:14697269
  Function: Flavonoid 7-O-methyltransferase involved in the biosynthesis of polymethoxylated flavonoids natural products such as pebrellin, aroma compounds which contribute to the flavor of peppermint, and exhibit pharmacological activities such as anti-allergic, anti-oxidant, antibacterial, anti-proliferative, and anti-inflammatory effects (PubMed:14697269). Catalyzes S-adenosylmethionine-dependent regioselective 7-O-methylation of flavonoids; active on various hydroxylated flavonoid substrates, including luteolin (LUT), quercetin, kaempferol, isorhamnetin, apigenin (API), scutellarein (6-hydroxy-apigenin, 6-OH-API, SCU), 7,8,4'-trihydroxy-flavone and naringenin (NAR), and, with a lower efficiency, 7,8,3',4'-tetrahydroxy-flavone, taxifolin and hesperetin (PubMed:14697269).
  Evidence for the pathway: curator inference (PMID:30468448)
Member: 8-hydroxyquercetin 8-O-methyltransferase, gene OMT2, UniProt Q6VMW0, EC 2.1.1.88, 2.1.1.-
  3,3',4',5,7,8-hexahydroxyflavone + S-adenosyl-L-methionine = 3,3',4',5,7-pentahydroxy-8-methoxyflavone + S-adenosyl-L-homocysteine + H(+) [RHEA:16593] PMID:14697269
  4',7,8-trihydroxyflavone + S-adenosyl-L-methionine => 4',7-dihydroxy-8-methoxyflavone + S-adenosyl-L-homocysteine + H(+) [RHEA:73135] PMID:14697269
  8-hydroxy-7-methoxyflavone + S-adenosyl-L-methionine => 7,8-dimethoxyflavone + S-adenosyl-L-homocysteine + H(+) [RHEA:73131] PMID:14697269
  Function: Flavonoid 8-O-methyltransferase involved in the biosynthesis of polymethoxylated flavonoids natural products such as pebrellin, aroma compounds which contribute to the flavor of peppermint, and exhibit pharmacological activities such as anti-allergic, anti-oxidant, antibacterial, anti-proliferative, and anti-inflammatory effects (PubMed:14697269). Catalyzes S-adenosylmethionine-dependent regioselective 8-O-methylation of flavonoids; active on various hydroxylated flavonoid substrates, including 7,8,3'4'-tetrahydroxy-flavone, 7,8,4'-trihydroxy-flavone and 8-hydroxy-flavone 7-methyl ether (PubMed:14697269).
  Evidence for the pathway: curator inference (PMID:30468448)
Member: Flavonoid 3'-O-methyltransferase 3, gene OMT3, UniProt Q6VMV9, EC 2.1.1.42, 2.1.1.-
  quercetin + S-adenosyl-L-methionine => isorhamnetin + S-adenosyl-L-homocysteine + H(+) [RHEA:60944] PMID:14697269
  luteolin + S-adenosyl-L-methionine = chrysoeriol + S-adenosyl-L-homocysteine + H(+) [RHEA:14589] PMID:14697269
  a 3'-hydroxyflavone + S-adenosyl-L-methionine => a 3'-methoxyflavone + S-adenosyl-L-homocysteine + H(+) [RHEA:55332] PMID:14697269
  rhamnetin + S-adenosyl-L-methionine => rhamnacene + S-adenosyl-L-homocysteine + H(+) [RHEA:73271] PMID:14697269
  3',4',7,8-tetrahydroxyflavone + S-adenosyl-L-methionine => 4',7,8-trihydroxy-3'-methoxyflavone-7-olate + S-adenosyl-L-homocysteine + H(+) [RHEA:73275] PMID:14697269
  taxifolin + S-adenosyl-L-methionine => taxifolin 3'-methyl ether + S-adenosyl-L-homocysteine + H(+) [RHEA:74187] PMID:14697269
  Evidence for the pathway: curator inference (PMID:30468448)
Member: Flavonoid 4'-O-methyltransferase 4, gene OMT4, UniProt Q6VMV8, EC 2.1.1.-, 2.1.1.75, 2.1.1.155
  apigenin + S-adenosyl-L-methionine => acacetin + S-adenosyl-L-homocysteine + H(+) [RHEA:20429] PMID:14697269
  kaempferol + S-adenosyl-L-methionine => kaempferide + S-adenosyl-L-homocysteine + H(+) [RHEA:15105] PMID:14697269
  isorhamnetin + S-adenosyl-L-methionine => 3',4'-O-dimethylquercetin + S-adenosyl-L-homocysteine + 2 H(+) [RHEA:74723] PMID:14697269
  scutellarein + S-adenosyl-L-methionine => scutellarein 4'-methyl ether + S-adenosyl-L-homocysteine + H(+) [RHEA:73179] PMID:14697269
  (2S)-naringenin + S-adenosyl-L-methionine => (2S)-naringenin 4'-methyl ether + S-adenosyl-L-homocysteine + H(+) [RHEA:73287] PMID:14697269
  4',7,8-trihydroxyflavone + S-adenosyl-L-methionine => 7,8-dihydroxy-4'-methoxyflavone + S-adenosyl-L-homocysteine + H(+) [RHEA:73295] PMID:14697269
  taxifolin + S-adenosyl-L-methionine => taxifolin 4'-methyl ether + S-adenosyl-L-homocysteine + H(+) [RHEA:74183] PMID:14697269
  Function: Flavonoid 4'-O-methyltransferase involved in the biosynthesis of polymethoxylated flavonoids natural products such as pebrellin, aroma compounds which contribute to the flavor of peppermint, and exhibit pharmacological activities such as anti-allergic, anti-oxidant, antibacterial, anti-proliferative, and anti-inflammatory effects (PubMed:14697269). Catalyzes S-adenosylmethionine-dependent regioselective 4'-O-methylation of flavonoids; active on various hydroxylated flavonoid substrates, including isorhamnetin, kaempferol, apigenin (API), scutellarein (6-hydroxy-apigenin, 6-OH-API, SCU), taxifolin, 7,8,4'-trihydroxy-flavone and naringenin (NAR), and, with a lower efficiency, quercetin, rhamnetin, luteolin (LUT) and 7,8,3',4'-tetrahydroxy-flavone (PubMed:14697269).
  Evidence for the pathway: curator inference (PMID:30468448)
